Toll-Like Receptors 2 and 4 in the Pathogenesis of Chronic Obstructive Pulmonary Disease
PMC7320879

Text mining of the figure suggests these Homo sapiens genes: TLR2, RORC, FOXP3, TLR4, COPD
